Relations of Homo sapiens NFKBIA in PhosphoSitePlus, through Pathway Commons

NFKBIA has its phosphorylation controlled by ABL1 [PMID 12167702, 12909638, 30887112]; AURKA [PMID 7479976, 7739562, 7796813, 7878466, 8550590, 8649784 and 110 more]; AURKB [PMID 7479976, 7739562, 7796813, 7878466, 8550590, 8649784 and 109 more]; AURKC [PMID 7479976, 7739562, 7796813, 7878466, 8550590, 8649784 and 109 more]; BTK [PMID 12167702, 12909638, 30887112]; CHUK [PMID 7479976, 7739562, 7796813, 7878466, 8550590, 8601309 and 138 more]; CSNK2A1 [PMID 7479976, 7739562, 7796813, 7878466, 8550590, 8622692 and 115 more]; IKBKB [PMID 7479976, 7739562, 7796813, 7878466, 8550590, 8601309 and 144 more]; IKBKE [PMID 7479976, 7739562, 7796813, 7878466, 8550590, 8649784 and 110 more]; INSR [PMID 7739562, 8797825, 9252186, 9792645, 10722693, 10754328 and 9 more]; LCK [PMID 7739562, 8797825, 9252186, 9792645, 10722693, 10754328 and 12 more]; MAP3K14 [PMID 7479976, 7739562, 7796813, 7878466, 8550590, 8649784 and 110 more]; MAPK15 [PMID 7479976, 7739562, 7796813, 7878466, 8550590, 8649784 and 110 more]; RPS6KA1 [PMID 7479976, 7739562, 7796813, 7878466, 8550590, 8649784 and 109 more]; RPS6KA3 [PMID 7479976, 7739562, 7796813, 7878466, 8550590, 8649784 and 109 more]; SGK1 [PMID 7479976, 7739562, 7796813, 7878466, 8550590, 8649784 and 109 more].
NFKBIA has its state changed by AURKA [PMID 7479976, 7739562, 7796813, 7878466, 8550590, 8649784 and 110 more]; CHUK [PMID 7479976, 7739562, 7796813, 7878466, 8550590, 8601309 and 145 more]; IKBKB [PMID 7479976, 7739562, 7796813, 7878466, 8550590, 8601309 and 151 more]; MAP3K14 [PMID 7479976, 7739562, 7796813, 7878466, 8550590, 8649784 and 110 more].